YLR227W-A (SGD:S000007375)
GO-CAM causal activity model. Organism: Saccharomyces cerevisiae S288C.

Annotated activities:
- YLR227W-A has RNA binding [PMID 9582191]
- YLR227W-A acts in retrotransposition [PMID 9582191]
Other statements:
- YLR227W-A (located in retrotransposon nucleocapsid) [PMID 9582191]